Casini2022 - genome scale metabolic model (iMTD22IC) of Methanothermobacter thermautotrophicus Delta H (BioModels MODEL2211290001): Amino Acids (Glutamine)
Organism: Methanothermobacter thermautotrophicus str. Delta H
1 reaction and 1 gene.

1. GlnA: Glutamine synthetase (GLNS), EC 6.3.1.2
   ATP + L-Glutamate + Ammonia → ADP + L-Glutamine + Intracellular proton, H+_c + Phosphate  (cytosol)
   Genes: ISG35_07515